Bfsp1 (MGI:MGI:101770)
Organism: Mus musculus
Type: Gene Ontology causal activity model

Annotated activities:
- Bfsp1 acts causally upstream of or within lens fiber cell development (occurs in lens fiber) [direct assay: PMID 15037121]
- Bfsp1 acts causally upstream of or within cell maturation (occurs in lens fiber) [mutant phenotype: PMID 18326727]
- Bfsp1 has protein binding; input Ppl; occurs in lens fiber [physical interaction: PMID 19029034]
- Bfsp1 has structural constituent of eye lens; occurs in lens fiber [direct assay: PMID 15037121]
Other statements:
- Bfsp1 (located in cytoplasm) [direct assay: PMID 12835653]
- Bfsp1 (located in intermediate filament (part of lens fiber)) [direct assay: PMID 15037121]
- Bfsp1 (located in intermediate filament) [direct assay: PMID 18178558]